Organism: Pyrobaculum calidifontis (strain DSM 21063 / JCM 11548 / VA1)

Member: Bifunctional protein FolD, gene folD (Pcal_1897), UniProt A3MXE6, EC 1.5.1.5, 3.5.4.9
  (6R)-5,10-methylene-5,6,7,8-tetrahydrofolate + NADP(+) = (6R)-5,10-methenyltetrahydrofolate + NADPH [RHEA:22812]
  (6R)-5,10-methenyltetrahydrofolate + H2O = (6R)-10-formyltetrahydrofolate + H(+) [RHEA:23700]
  Evidence for the pathway: by sequence model

Pathway: tetrahydrofolate interconversion (one-carbon metabolism) in Pyrobaculum calidifontis (strain DSM 21063 / JCM 11548 / VA1).
